RHEA:33475: an N-acylsphinganine + a 1,2-diacyl-sn-glycero-3-phospho-(1D-myo-inositol) = an N-acylsphinganine-(1D-myo-inositol) + a 1,2-diacyl-sn-glycerol

Left side:
- an N-acylsphinganine [N-acylsphinganine]: CHEBI:31488; formula C19H38NO3R, charge 0; SMILES [1*]C(=O)N[C@@H](CO)[C@H](O)CCCCCCCCCCCCCCC
- a 1,2-diacyl-sn-glycero-3-phospho-(1D-myo-inositol) [1-phosphatidyl-1D-myo-inositol(1−)]: CHEBI:57880; formula C11H16O13PR2, charge -1; SMILES *C(=O)OC[C@H](COP(=O)([O-])O[C@@H]1[C@H](O)[C@H](O)[C@@H](O)[C@H](O)[C@H]1O)OC(*)=O
Right side:
- an N-acylsphinganine-(1D-myo-inositol) [inositol phosphodihydroceramide(1−)]: CHEBI:64941; formula C25H48NO11PR, charge -1; SMILES *C(=O)N[C@@H](COP(=O)([O-])O[C@@H]1[C@H](O)[C@H](O)[C@@H](O)[C@H](O)[C@H]1O)[C@H](O)CCCCCCCCCCCCCCC
- a 1,2-diacyl-sn-glycerol [1,2-diacyl-sn-glycerol]: CHEBI:17815; formula C5H6O5R2, charge 0; SMILES [1*]C(=O)OC[C@H](CO)OC([2*])=O
Reaction SMILES (left to right): [1*]C(=O)N[C@@H](CO)[C@H](O)CCCCCCCCCCCCCCC.*C(=O)OC[C@H](COP(=O)([O-])O[C@@H]1[C@H](O)[C@H](O)[C@@H](O)[C@H](O)[C@H]1O)OC(*)=O>>*C(=O)N[C@@H](COP(=O)([O-])O[C@@H]1[C@H](O)[C@H](O)[C@@H](O)[C@H](O)[C@H]1O)[C@H](O)CCCCCCCCCCCCCCC.[1*]C(=O)OC[C@H](CO)OC([2*])=O
Status: approved, chemically balanced.
General form of 2 reaction(s):
- N-hexacosanoylsphinganine + a 1,2-diacyl-sn-glycero-3-phospho-(1D-myo-inositol) = N-(hexacosanoyl)-sphinganine-1-(1D-myo-inositol) + a 1,2-diacyl-sn-glycerol (RHEA:33719)
- N-tetracosanoylsphinganine + a 1,2-diacyl-sn-glycero-3-phospho-(1D-myo-inositol) = N-tetracosanoylsphinganine-(1D-myo-inositol) + a 1,2-diacyl-sn-glycerol (RHEA:33723)

Enzymes curated in Swiss-Prot (2 proteins, 1 organisms):
- Trypanosoma brucei brucei: SLS1, Phosphatidylinositol:ceramide inositolphosphotransferase (B3A0L9; physiological direction left-to-right; curator inference; PMID:18699867, PMID:19545591); SLS4, Phosphatidylcholine:ceramide cholinephosphotransferase 4 (B3A0M2; physiological direction left-to-right; curator inference; PMID:19545591)

Literature: PMID:18699867, PMID:12069845
